Melatonin signaling pathway in Plasmodium falciparum
Melatonin action in Plasmodium infection: Searching for molecules that modulate the asexual cycle as a strategy to impair the parasite cycle. Pedro H. S. Pereira, et al. J Pineal Res. 2021 Jan;70(1):e12700. PMC7757246, F2

Melatonin signaling pathway in Plasmodium falciparum. Melatonin binds to an unknown receptor on the parasite membrane. Signaling depends on the action of a PLC that produces IP3. IP3 binds to another unknown receptor in the endoplasmic reticulum and causes the release of Ca2+ from the organelle into the cytoplasm. Ca2+ activates a series of effector proteins, such as proteases and kinases, that control gene expression and cell cycle progression. PK7 plays an essential role, regulating gene expression and the ubiquitin proteasome system. Steps that can be pharmacologically inhibited with the effect of altering the parasite cell cycle are highlighted in red. 2‐APB: 2‐aminoethyl diphenylborinate; AC: Adenylate cyclase; ATP: Adenosine triphosphate; BTZ: bortezomib; cAMP: cyclic adenosine monophosphate; DAG: diacylglycerol; eIK: eukaryotic initiation factor; ER: endoplasmic reticulum; IP3: inositol 1,4,5‐triphosphate; IP3R: IP3 receptor; Mel: melatonin; MelR: melatonin receptor; PIP2: phosphatidylinositol 4,5‐bisphosphate; PK7: protein kinase 7; PKA: protein kinase A; PKI: protein kinase A inhibitor; PLC: phospholipase C; PVM: parasitophorous vacuole membrane; RBCM: red blood cell membrane; SERCA: sarco/endoplasmic reticulum Ca2+‐ATPase; Ub: ubiquitin; UPS: ubiquitin proteasome system
